# The Phage Disruptin (Disruptin) Family (TC 1.M.16)

Transporter Classification Database family. Class 1: Channels/Pores; subclass 1.M: . 1 transport systems.

1.M.16.1.1  Outer membrane disruptin, Gp28, of 56 aas and 1 central TMS. (see the TC family 1.M.16 description for properties and activities of this small membrane associated protein (Khan et al. 2023). NCBI refers to this protein as a hypothetical OmpW family transmembrane protein, but it does not seem to be related to OmpW proteins which are much larger outer membrane porins. A nearly identical protein to Gp28 of the same length is encoded within Escherichia phage FGT2, but no other homologues were detected using NCBI BLAST.
Example: Gp28 antimicrobial peptide of Escherichia phage phiKT (φKT) [φ]
Protein: YP_007006611.1 - Escherichia phage phiKT